Direct and indirect mechanisms of androgen signalling
RISING STARS: Androgens and immune cell function. Rebecca J Ainslie, et al. J Endocrinol. 2024 Jun 01;261(3). PMC11103679, F1

Direct and indirect mechanisms of androgen signalling. (i) Ligand-dependent direct androgen receptor signalling: Upon androgen binding to the cytoplasmic androgen receptor (AR), AR begins to dissociate from the chaperone proteins and translocates to the nucleus. Once inside the nucleus AR binds to androgen target genes through androgen response elements to alter the transcription of target genes (Davey & Grossmann 2016). (ii) Ligand-independent androgen receptor signalling: Cytoplasmic AR can be activated through phosphorylation due to activation of growth factor receptor mediated signalling pathways. The phosphorylated AR is then able to translocate to the nucleus and induce the expression of androgen target genes (Bennett et al. 2010, Davey & Grossmann 2016, Kadel & Kovats 2018). (iii) Indirect membrane-bound androgen receptor signalling: Androgens can bind to a membrane bound form of the AR and induce signalling transduction which results in the binding of transcription factors to target genes altering gene expression. This induction of intracellular signalling pathways can also result in the phosphorylation of the cytoplasmic form of the AR which can then translocate to the nucleus and induce AR-dependent direct signalling pathway (Kousteni et al. 2001, Estrada et al. 2003, Kang et al. 2004, Davey & Grossmann 2016, Thomas 2019). (iv) Indirect membrane associated androgen receptor signalling: Androgens can also exert their effects via the cytoplasmic AR that is localised at the cell membrane. Binding of androgens to this receptor leads to activation of intracellular signalling pathways that result in the transcription of target genes (Kousteni et al. 2001, Estrada et al. 2003, Kang et al. 2004, Davey & Grossmann 2016, Thomas 2019). AKT, protein kinase B; AR, androgen receptor; DHT, dihydrotestosterone; ERK1/2, extracellular signal-regulated kinase 1/2; MAPK, mitogen-activated protein kinases; PI3K, phosphoinositide 3-kinases; Ras, rat sarcoma; Src, proto-oncogene tyrosine-protein kinase; TF, transcription factor. Created with BioRender.com

Text mining of the figure suggests these Homo sapiens genes: AR, SRC, TF
